Reaction: [DsrC protein]-trisulfide,NAD+ oxidoreductase (sulfite-forming)
KEGG reaction R00861

Equation:
Protein-trisulfide + NAD+ + 3 H2O <=> Protein dithiol + Sulfite + NADH + H+

Compounds:
H2O (C00001, H2O)
NAD+ (C00003, C21H28N7O14P2)
NADH (C00004, C21H29N7O14P2)
H+ (C00080, H)
Sulfite (C00094, H2SO3)
Protein dithiol (C02315, C7H11N3O3S2R2)
Protein-trisulfide (C22834, C7H9N3O3S3R2)

Pathways:
Sulfur metabolism (map00920)
Metabolic pathways (map01100)
Microbial metabolism in diverse environments (map01120)
Sulfur cycle (map01320)

Modules:
Dissimilatory sulfate reduction, sulfate => H2S (M00596)

Enzymes:
1.9.3.1 Transferred to (EC 1.8.1.22)

Orthologs:
dissimilatory sulfite reductase alpha subunit (dsrA, K11180)
dissimilatory sulfite reductase beta subunit (dsrB, K11181)
dissimilatory sulfite reductase flavoprotein subunit (dsrL, K27196)

Cross-references:
RHEA: 47011 78946

References:
Pott AS and Dahl C. Sirohaem sulfite reductase and other proteins encoded by genes at the dsr locus of Chromatium vinosum are involved in the oxidation of intracellular sulfur. Microbiology 144 ( Pt 7):1881-94 (1998) PMID:9695921
